A biochemical reaction

Equation:
N-Acetyl-D-glucosamine <=> N-Acetyl-D-mannosamine

Compounds:
* N-Acetyl-D-glucosamine (C00140, C8H15NO6)
* N-Acetyl-D-mannosamine (C00645, C8H15NO6)

Substrate-product pairs:
* N-Acetyl-D-glucosamine / N-Acetyl-D-mannosamine (RC00290)

Pathways:
* Amino sugar and nucleotide sugar metabolism (map00520)
* Metabolic pathways (map01100)

This reaction is N-acetyl-D-glucosamine 2-epimerase.
KEGG reaction R01207

Enzymes:
* N-acylglucosamine 2-epimerase (EC 5.1.3.8)

Orthologs:
* N-acylglucosamine 2-epimerase (RENBP, K01787): human RENBP
